casr (ZFIN:ZDB-GENE-050119-8)
Organism: Danio rerio
Type: Gene Ontology causal activity model

Annotated activities:
- casr acts causally upstream of or within calcium ion homeostasis [PMID 24169558]
- casr acts causally upstream of or within skeletal system development [PMID 23911792]